# PCLO, piccolo presynaptic cytomatrix protein (Homo sapiens)

Lipid-related gene in the LIPID MAPS Proteome Database (LMP002643). Gene ID 27445. UniProt Q9Y6V0.

Synonyms: ACZ
Map Location: 7q11.23-q21.3
Summary: The protein encoded by this gene is part of the presynaptic cytoskeletal matrix, which is involved in establishing active synaptic zones and in synaptic vesicle trafficking. Variations in this gene have been associated with bipolar disorder and major depressive disorder. Two transcript variants encoding different isoforms have been found for this gene. [provided by RefSeq, Nov 2011]
Function: May act as a scaffolding protein involved in the organization of synaptic active zones and in synaptic vesicle trafficking.
Similarity: Contains 1 PDZ (DHR) domain.
Similarity: Contains 2 C2 domains. {ECO
Subcellular Location: Cell junction, synapse . Note=Concentrated at the presynaptic side of synaptic junctions.
Subunit: Interacts with RABAC1/PRA1, RIMS2 and profilin.
KEGG pathways: Insulin secretion
GO function: calcium-dependent phospholipid binding (ISS); calcium ion binding (ISS); profilin binding (ISS); transporter activity (IEA)
GO process: cAMP-mediated signaling (IEA); cytoskeleton organization (ISS); insulin secretion (IEA); regulation of exocytosis (IEA); synaptic vesicle exocytosis (NAS)
GO component: cell junction (IEA); cytoskeleton (NAS); membrane (IEA); presynaptic cytoskeletal matrix assembled at active zones (TAS); synapse (ISS); synaptic vesicle (IEA)
Domains: C2 domain; Synaptotagmin; Zinc finger, FYVE/PHD-type; Zinc finger, RING/FYVE/PHD-type; Zinc finger, piccolo-type